Pathway figure: ADP/ATP translocase 1 protects against an Alpha-synuclein-associated neuronal cell damage in Parkinson’s disease model
Paper: ADP/ATP translocase 1 protects against an α-synuclein-associated neuronal cell damage in Parkinson’s disease model. Wenyong Ding, et al. Cell Biosci. 2021;11:130. PMC8272299, F7
Candidate Homo sapiens genes, from OCR of the figure and alias matching: APAF1, TH, CASP3

Caption: Hypothetical conclusive mechanism of neurodegenerative disorder associated with ANT1. The pathway was summarized according to the pathway shown in KEGG website (https://www.kegg.jp/kegg-bin/highlight_pathway?scale=1.0&map=hsa05012&keyword=MPTP). Comp, complex; VMAT, vesicular monoamine transporter; DAT, dopamine transporter; TH, tyrosine hydroxylase; mPTP is composed of ANT1, cytosolic benzodiazepine receptor, Bax, and CypD. Red arrows displayed the detected changes occurred in impaired neuronal cells in this study. “ + ” indicated the promoted processes, “−” indicated the inhibited processes
